OSTC: innate immunity interactions
Curated in InnateDB. Organism: Homo sapiens.

- EED interacts with OSTC (physical association). anti bait coimmunoprecipitation, epithelial cell, prostate gland, PMID 24457600; affinity chromatography technology, PMID 24457600